MNXR203856: reaction in the MetaNetX namespace

Reaction: D-5-isopropylhydantoin (MNXM1412872) = L-5-isopropylhydantoin (MNXM1412873)
Mass and charge balanced.
Compounds:
- D-5-isopropylhydantoin (MNXM1412872; chebi:233607), C6H10N2O2, charge 0, SMILES CC(C)[C@H]1NC(=O)NC1=O
- L-5-isopropylhydantoin (MNXM1412873; chebi:233608), C6H10N2O2, charge 0, SMILES CC(C)[C@@H]1NC(=O)NC1=O

The same reaction in each source database:
- Rhea 84227: D-5-isopropylhydantoin = L-5-isopropylhydantoin
